GXGG-Xyloglucans (cpd27130) in ModelSEED biochemistry

formula C29H48O25R2, charge 0; SMILES *O[C@@H]1O[C@H](CO)[C@@H](O[C@@H]2O[C@H](CO)[C@@H](O[C@@H]3O[C@H](CO[C@H]4OC[C@@H](O)[C@H](O)[C@H]4O)[C@@H](O[C@@H]4O[C@H](CO)[C@@H](O*)[C@H](O)[C@H]4O)[C@H](O)[C@H]3O)[C@H](O)[C@H]2O)[C@H](O)[C@H]1O

Synonyms: a GXGG xylogulcan

MetaCyc GXGG-Xyloglucans

Formed in:
- UDP-xylose + 1-4-beta-D-Glucan <=> UDP + GXGG-Xyloglucans (rxn25585, EC 2.4.2.39)
Consumed in:
- 2 UDP-xylose + GXGG-Xyloglucans <=> 2 UDP + 2 H+ + Xyloglucans-Xylose (rxn22881, EC 2.4.2.39)